FN1 (fibronectin 1)
Homo sapiens, CollecTRI2

Regulator class: other regulator or complex
Content: signed links from curated resources and from text mining of abstracts (ExTRI2); counts in brackets are statements of an increase or a decrease

Activated targets (2):
- FN1 (fibronectin 1): GOA
- HSPG2 (heparan sulfate proteoglycan 2): GOA
